Fur regulon
Shewanella putrefaciens CN-32, RegPrecise 3

Biological process: Iron homeostasis
Effector: Iron ion, (Fe2+)
Regulator family: FUR
Regulator locus tag: Sputcn32_2263
Regulog: Fur - Shewanellaceae
Regulator type: Transcription factor
Regulation mode: repressor (activator)
Size: 67 genes in 39 operons
Method: comparative genomics reconstruction; positions are relative to the first gene's start codon

Regulated operons:
- Sputcn32_1534. Site: GACTGATAATAATTTTCATTT at -59 (score 5.6). Genes: Sputcn32_1534: Hypothetical protein.
- Sputcn32_1941. Site: AAATGATATCGATTCTCGTTT at -2 (score 5.5). Genes: Sputcn32_1941: Two component transcriptional regulator, Winged helix family.
- Sden_3064. Site: AAATAACAATAACTATCATTA at -91 (score 5.1). Genes: Sden_3064 (Sputcn32_0603): TonB-dependent receptor.
- pubA-pubB-pubC-putA-putB. Site: AAATGATAACGATTTGCATTT at -219 (score 6). Genes: pubA (Sputcn32_2411): Putrescine monooxygenase, PubA; pubB (Sputcn32_2412): N-hydroxyputrescine-succinyl CoA transferase, PubB; pubC (Sputcn32_2413): NTP-dependent putrebactin synthetase, PubC; putA (Sputcn32_2414): TonB-dependent ferric putrebactin siderophore receptor, PutA; putB (Sputcn32_2415): Ferric putrebactin reductase, PutB.
- Sputcn32_3953. Site: AAATAAAAACACTTCTCATTT at -68 (score 5.6). Genes: Sputcn32_3953: TonB-dependent siderophore receptor.
- bfr2-bfr1. Site: AAATGAGAATGGTTTTTATAA at -126 (score 5.5). Genes: bfr2 (Sputcn32_0948): Bacterioferritin subunit 2; bfr1 (Sputcn32_0949): Bacterioferritin subunit 1.
- omcA3. Site: TAATGAGATTAATTCTTATTT at -64 (score 5.7). Genes: omcA3 (Sputcn32_1479): Surface localized undecaheme cytochrome c lipoprotein, UndA.
- Sputcn32_3191-Sputcn32_3192. Site: AAATAATAACCATTCTCATTC at -62 (score 5.6). Genes: Sputcn32_3191: TonB-dependent outer membrane receptor; Sputcn32_3192: Periplasmic thioredoxin-family protein.
- Sputcn32_2106. Site: AAATGCAAATAATAAGCAATT at -48 (score 4.9). Genes: Sputcn32_2106: Signalling protein with EAL domain.
- Sputcn32_1454. Site: GATTGCAAATGATTTTCAATG at -30 (score 4.8). Genes: Sputcn32_1454: Phosphomannomutase (EC 5.4.2.8) clustering with Aga operon.
- Sputcn32_1308. Site: AATTGAGAACTATTCTTATCT at -84 (score 5.6). Genes: Sputcn32_1308: TonB-dependent heme receptor.
- Sputcn32_2436. Site: AATTGAGAACCATTCTCAACA at -55 (score 5.5). Genes: Sputcn32_2436: Hypothetical inner membrane protein.
- Sputcn32_3921. Site: TAATGAGAATTGTTATCATCT at -59 (score 6). Genes: Sputcn32_3921: Conserved hypothetical inner membrane protein.
- exbB-exbD-hmuB-hmuC-hmuD. Site: AAATGATAATTATCATGATTA at -31 (score 5.2). Genes: exbB (Sputcn32_0964): TonB mediated energy transduction system, inner membrane component, ExbB; exbD (Sputcn32_0963): TonB mediated energy transduction system, inner membrane component, ExbD; hmuB (Sputcn32_0962): ABC hemin transporter, periplasmic ligand-binding subunit, HmuB; hmuC (Sputcn32_0961): ABC hemin transporter, inner membrane subunit, HmuC; hmuD (Sputcn32_0960): ABC hemin transporter, ATPase subunit, HmuD.
- tonB. Site: AAATGGTAATCATTATCATTT at -75 (score 6.1). Genes: tonB (Sputcn32_0965): TonB mediated energy transduction system, energy transducer component, TonB.
- Sputcn32_3636. Site: TAATGTTAATCATTATCATTC at -77 (score 5.3). Genes: Sputcn32_3636: TonB-dependent receptor.
- Sputcn32_3671-Sputcn32_3670-Sputcn32_3669-Sputcn32_3668-Sputcn32_3667-Sputcn32_3666. Site: AATTGATAACTATTCTCATTG at -54 (score 5.7). Genes: Sputcn32_3671: TonB-dependent receptor; Sputcn32_3670: Transcriptional regulator, TetR family; Sputcn32_3669: Ferric siderophore ABC transporter, permease protein; Sputcn32_3668: Ferric siderophore ABC transporter, permease protein; Sputcn32_3667: Ferric siderophore ABC transporter, ATP-binding protein; Sputcn32_3666: Putative iron transport protein.
- Sputcn32_1590. Site: AAATGAGAATTATTGTCATCT at -101 (score 6). Genes: Sputcn32_1590: TonB-dependent siderophore receptor.
- Sfri_2008. Site: TGTTGATAATAATTATCATTT at -63 (score 5.9). Genes: Sfri_2008 (Sputcn32_1997): Hypothetical protein.
- Sbal_0657. Site: TAACGATAATTATTATCATTT at -101 (score 5.8). Genes: Sbal_0657 (Sputcn32_3181): Hypothetical protein.
- ftn. Site: AAATGAAAATCATTTTTATCA at -131 (score 5.7). Genes: ftn (Sputcn32_0132): Ferritin, Ftn.
- Sputcn32_1841. Sites: TAATACGAATTGTTATCAATA at -85 (score 5.2); TATTGATAATTGTTTTCAATT at -59 (score 5.7). Genes: Sputcn32_1841: TonB-dependent siderophore receptor.
- Sputcn32_3863. Site: AAATGAAAACTATTCGTAATA at -21 (score 5.3). Genes: Sputcn32_3863: TonB-dependent siderophore receptor.
- feoA-feoB. Site: AATTGAAAACTATTATCGTTA at -123 (score 5.4). Genes: feoA (Sputcn32_1480): Ferrous iron transport protein A; feoB (Sputcn32_1481): Ferrous iron transport protein B.
- Sputcn32_3397-Sputcn32_3396-Sputcn32_3395. Site: TATTGCGAATTGTTATCAATA at -184 (score 5.2). Genes: Sputcn32_3397: Iron-regulated inner membrane protein; Sputcn32_3396: Iron-regulated inner membrane protein; Sputcn32_3395: Iron-regulated membrane protein.
- hmuA-huvX-Sputcn32_0968. Site: AAATGATAATGATTACCATTT at -178 (score 6.1). Genes: hmuA (Sputcn32_0966): TonB-dependent haem/haemoglobin receptor, HmuA; huvX (Sputcn32_0967): Putative heme iron utilization protein; Sputcn32_0968: Pyridoxamine 5'-phosphate oxidase-related putative heme iron utilization protein.
- Sputcn32_2850-Sputcn32_2849-Sputcn32_2848. Site: GTTTGATAATAAATATCATTT at -93 (score 5.2). Genes: Sputcn32_2850: Inner membrane protein with PepSY TM helix; Sputcn32_2849: Putative exported protein; Sputcn32_2848: putative exported protein.
- Sputcn32_1826. Site: CATTAAGAATAATTATCATTC at -48 (score 5.1). Genes: Sputcn32_1826: TonB-dependent receptor.
- COG3182-Sfri_2547. Sites: AATTGAAAACAATTATCAATA at -90 (score 5.7); TATTGATAACAATTCGTATTA at -64 (score 5.2). Genes: COG3182 (Sputcn32_1842): PepSY-associated TM helix domain-containing protein; Sfri_2547 (Sputcn32_1843): Conserved hypothetical protein.
- fbpA-fbpB-fbpC. Site: AAGTGATAACTATTATCATTA at -74 (score 5.8). Genes: fbpA (Sputcn32_3227): ABC iron(III) transporter, periplasmic ligand-binding subunit, FbpA; fbpB (Sputcn32_3226): ABC iron(III) transporter, inner membrane subunit, FbpB; fbpC (Sputcn32_3225): ABC iron(III) transporter, ATPase subunit, FbpC.
- Sputcn32_3503. Site: TATTGAAAATTGTTCTCATTT at -52 (score 5.9). Genes: Sputcn32_3503: TonB-dependent receptor.
- viuA. Site: AAATGATAATCCTTCTCAGTT at -101 (score 5.6). Genes: viuA (Sputcn32_0330): TonB-dependent receptor.
- Sputcn32_2727-Sputcn32_2728-Sputcn32_2729. Site: AAATGATATCGTTTATCATTT at -196 (score 5.5). Genes: Sputcn32_2727: Conserved hypothetical protein; Sputcn32_2728: Iron-regulated membrane protein; Sputcn32_2729: Conserved hypothetical inner membrane protein.
- Sputcn32_2703-yceI. Site: TTATGATAATGGATATTGTTT at -60 (score 4.6). Genes: Sputcn32_2703: Cytochrome B561; yceI (Sputcn32_2702): Protein yceI precursor.
- SO4423.1. Site: TAACGAAAATCGTTATCATTT at -97 (score 5.6). Genes: SO4423.1 (Sputcn32_0401): TonB-dependent ferric achromobactin receptor.
- bfd. Site: ATTTGATAAGCGTTTTCATTT at -54 (score 5.3). Genes: bfd (Sputcn32_3295): Bacterioferritin-associated ferredoxin.
- Sputcn32_1237. Site: AAATACAAATCATTACTATTC at -49 (score 4.7). Genes: Sputcn32_1237: TonB-dependent receptor.
- Sputcn32_0603. Site: AAATAACAATAACTATCATTA at -91 (score 5.1). Genes: Sputcn32_0603: TonB-dependent siderophore receptor.
- Sputcn32_2679. Site: AGATGATAATGATTATCAATT at -40 (score 6). Genes: Sputcn32_2679: Hypothetical inner membrane protein.
